Members of one enzyme class:

- dihydrouracil dehydrogenase (NAD(+)). (1) 5,6-dihydrouracil + NAD(+) = uracil + NADH + H(+). (2) 5,6-dihydrothymine + NAD(+) = thymine + NADH + H(+)
- dihydropyrimidine dehydrogenase (NADP(+)). 5,6-dihydrouracil + NADP(+) = uracil + NADPH + H(+)
- Delta(4)-3-oxosteroid 5beta-reductase. a 3-oxo-5beta-steroid + NADP(+) = a 3-oxo-Delta(4)-steroid + NADPH + H(+)
- Transferred entry: 1.3.1.22 (3-oxo-5alpha-steroid 4-dehydrogenase (NADP(+)))
- cucurbitacin Delta(23)-reductase. (1) 23,24-dihydrocucurbitacin B + NADP(+) = cucurbitacin B + NADPH + H(+). (2) 23,24-dihydrocucurbitacin B + NAD(+) = cucurbitacin B + NADH + H(+)
- fumarate reductase (NADH). succinate + NAD(+) = fumarate + NADH + H(+)
- meso-tartrate dehydrogenase. (2R,3S)-tartrate + NAD(+) = dihydroxyfumarate + NADH + H(+)
- acyl-CoA dehydrogenase (NADP(+)). a 2,3-saturated acyl-CoA + NADP(+) = a 2,3-dehydroacyl-CoA + NADPH + H(+)
- enoyl-[acyl-carrier-protein] reductase (NADH). a 2,3-saturated acyl-[ACP] + NAD(+) = a (2E)-enoyl-[ACP] + NADH + H(+)
- enoyl-[acyl-carrier-protein] reductase (NADPH, Si-specific). a 2,3-saturated acyl-[ACP] + NADP(+) = a (2E)-enoyl-[ACP] + NADPH + H(+)
- 2-coumarate reductase. 3-(2-hydroxyphenyl)propanoate + NAD(+) = trans-2-coumarate + NADH + H(+)
- prephenate dehydrogenase. prephenate + NAD(+) = 3-(4-hydroxyphenyl)pyruvate + CO2 + NADH
- prephenate dehydrogenase (NADP(+)). prephenate + NADP(+) = 3-(4-hydroxyphenyl)pyruvate + CO2 + NADPH
- dihydroorotate dehydrogenase (NAD(+)). (S)-dihydroorotate + NAD(+) = orotate + NADH + H(+)
- dihydroorotate dehydrogenase (NADP(+)). (S)-dihydroorotate + NADP(+) = orotate + NADPH + H(+)
- beta-nitroacrylate reductase. 3-nitropropanoate + NADP(+) = 3-nitroacrylate + NADPH + H(+)
- 3-methyleneoxindole reductase. 3-methyloxindole + NADP(+) = 3-methyleneoxindole + NADPH + H(+)
- kynurenate-7,8-dihydrodiol dehydrogenase. 7,8-dihydro-7,8-dihydroxykynurenate + NAD(+) = 7,8-dihydroxykynurenate + NADH + H(+)
- cis-1,2-dihydrobenzene-1,2-diol dehydrogenase. cis-1,2-dihydrobenzene-1,2-diol + NAD(+) = catechol + NADH + H(+)
- trans-1,2-dihydrobenzene-1,2-diol dehydrogenase. (1) (1R,2R)-1,2-dihydrobenzene-1,2-diol + NADP(+) = catechol + NADPH + H(+). (2) (1S,2S)-1,2-dihydrobenzene-1,2-diol + NADP(+) = catechol + NADPH + H(+)
- 7-dehydrocholesterol reductase. cholesterol + NADP(+) = 7-dehydrocholesterol + NADPH + H(+)
- 3-oxo-5alpha-steroid 4-dehydrogenase (NADP(+)). a 3-oxo-5alpha-steroid + NADP(+) = a 3-oxo-Delta(4)-steroid + NADPH + H(+)
- Deleted entry
- biliverdin reductase. (1) (4Z,15Z)-bilirubin IXalpha + NADP(+) = biliverdin IXalpha + NADPH + H(+). (2) (4Z,15Z)-bilirubin IXalpha + NAD(+) = biliverdin IXalpha + NADH + H(+)
- 1,6-dihydroxycyclohexa-2,4-diene-1-carboxylate dehydrogenase. (1R,6S)-1,6-dihydroxycyclohexa-2,4-diene-1-carboxylate + NAD(+) = catechol + CO2 + NADH
- Transferred entry: 1.17.1.8 (4-hydroxy-tetrahydrodipicolinate reductase)
- 2-hexadecenal reductase. hexadecanal + NADP(+) = (2E)-hexadecenal + NADPH + H(+)
- 2,3-dihydro-2,3-dihydroxybenzoate dehydrogenase. (2S,3S)-2,3-dihydroxy-2,3-dihydrobenzoate + NAD(+) = 2,3-dihydroxybenzoate + NADH + H(+)
- cis-1,2-dihydro-1,2-dihydroxynaphthalene dehydrogenase. (1R,2S)-1,2-dihydronaphthalene-1,2-diol + NAD(+) = naphthalene-1,2-diol + NADH + H(+)
- Transferred entry: 1.3.1.22 (3-oxo-5alpha-steroid 4-dehydrogenase (NADP(+)))
- 2-enoate reductase. butanoate + NAD(+) = (2E)-2-butenoate + NADH + H(+)
- maleylacetate reductase. (1) 3-oxoadipate + NAD(+) = maleylacetate + NADH + H(+). (2) 3-oxoadipate + NADP(+) = maleylacetate + NADPH + H(+)
- protochlorophyllide reductase. chlorophyllide a + NADP(+) = protochlorophyllide a + NADPH + H(+)
- 2,4-dienoyl-CoA reductase [(2E)-enoyl-CoA-producing]. (1) a 4,5-saturated-(2E)-enoyl-CoA + NADP(+) = a (2E,4E)-dienoyl-CoA + NADPH + H(+). (2) a (2E,4Z)-dienoyl-CoA + NADPH + H(+) = a 4,5-saturated-(2E)-enoyl-CoA + NADP(+)
- Transferred entry: 1.14.19.22 (acyl-lipid omega-6 desaturase (cytochrome b5))
- geissoschizine dehydrogenase. (19E)-geissoschizine + NADP(+) = 4,21-dehydrogeissoschizine + NADPH
- cis-2-enoyl-CoA reductase (NADPH). acyl-CoA + NADP(+) = cis-2,3-dehydroacyl-CoA + NADPH + H(+)
- trans-2-enoyl-CoA reductase (NADPH). a (2E)-enoyl-CoA + NADPH + H(+) = a 2,3-saturated acyl-CoA + NADP(+)
- enoyl-[acyl-carrier-protein] reductase (NADPH, Re-specific). a 2,3-saturated acyl-[ACP] + NADP(+) = a (2E)-enoyl-[ACP] + NADPH + H(+)
- 2-hydroxy-6-oxo-6-phenylhexa-2,4-dienoate reductase. 2,6-dioxo-6-phenylhexanoate + NADP(+) = 2-hydroxy-6-oxo-6-phenylhexa-2,4-dienoate + NADPH + H(+)
- xanthommatin reductase. 5,12-dihydroxanthommatin + NAD(+) = xanthommatin + NADH + H(+)
- 12-oxophytodienoate reductase. (1S,2S)-OPC-8 + NADP(+) = (9S,13S,15Z)-12-oxophyto-10,15-dienoate + NADPH + H(+)
- arogenate dehydrogenase. L-arogenate + NAD(+) = L-tyrosine + CO2 + NADH
- trans-2-enoyl-CoA reductase (NAD(+)). a 2,3-saturated acyl-CoA + NAD(+) = a (2E)-enoyl-CoA + NADH + H(+)
- 2'-hydroxyisoflavone reductase. (3R)-vestitone + NADP(+) = 2'-hydroxyformononetin + NADPH + 2 H(+)
- biochanin-A reductase. 2,3-dihydrobiochanin A + NADP(+) = biochanin A + NADPH + 2 H(+)
- alpha-santonin 1,2-reductase. (1) 1,2-dihydro-alpha-santonin + NAD(+) = alpha-santonin + NADH + H(+). (2) 1,2-dihydro-alpha-santonin + NADP(+) = alpha-santonin + NADPH + H(+)
- 15-oxoprostaglandin 13-reductase. (1) 13,14-dihydro-15-oxo-prostaglandin E2 + NADP(+) = 15-oxoprostaglandin E2 + NADPH + H(+). (2) 13,14-dihydro-15-oxo-prostaglandin E2 + NAD(+) = 15-oxoprostaglandin E2 + NADH + H(+)
- cis-3,4-dihydrophenanthrene-3,4-diol dehydrogenase. (3S,4R)-3,4-dihydrophenanthrene-3,4-diol + NAD(+) = phenanthrene-3,4-diol + NADH + H(+)
- Transferred entry: 1.1.1.252 (tetrahydroxynaphthalene reductase)
- 2'-hydroxydaidzein reductase. 2'-hydroxy-2,3-dihydrodaidzein + NADP(+) = 2'-hydroxydaidzein + NADPH + 2 H(+)
- Transferred entry: 1.3.8.5 (short-chain 2-methylacyl-CoA dehydrogenase)
- (3S,4R)-3,4-dihydroxycyclohexa-1,5-diene-1,4-dicarboxylate dehydrogenase. (3S,4R)-3,4-dihydroxycyclohexa-1,5-diene-1,4-dicarboxylate + NAD(+) = 3,4-dihydroxybenzoate + CO2 + NADH
- precorrin-6A reductase. precorrin-6B + NADP(+) = precorrin-6A + NADPH + 2 H(+)
- Deleted entry
- cis-2,3-dihydrobiphenyl-2,3-diol dehydrogenase. (2R,3S)-3-phenylcyclohexa-3,5-diene-1,2-diol + NAD(+) = biphenyl-2,3-diol + NADH + H(+)
- phloroglucinol reductase. dihydrophloroglucinol + NADP(+) = 1,3,5-trihydroxybenzene + NADPH
- 2,3-dihydroxy-2,3-dihydro-p-cumate dehydrogenase. (2R,3S)-2,3-dihydroxy-2,3-dihydro-p-cumate + NAD(+) = 2,3-dihydroxy-p-cumate + NADH + H(+)
- Deleted entry
- dibenzothiophene dihydrodiol dehydrogenase. cis-1,2-dihydroxy-1,2-dihydrodibenzothiophene + NAD(+) = 1,2-dihydroxydibenzothiophene + NADH + H(+)
- Deleted entry
- pimeloyl-CoA dehydrogenase. 6-carboxyhexanoyl-CoA + NAD(+) = 6-carboxyhex-2-enoyl-CoA + NADH + H(+)
- Transferred entry: 1.21.1.2 (2,4-dichlorobenzoyl-CoA reductase)
- phthalate 4,5-cis-dihydrodiol dehydrogenase. cis-4,5-dihydroxycyclohexa-2,6-diene-1,2-dicarboxylate + NAD(+) = 4,5-dihydroxyphthalate + NADH + H(+)
- 5,6-dihydroxy-3-methyl-2-oxo-1,2,5,6-tetrahydroquinoline dehydrogenase. 5,6-dihydroxy-3-methyl-5,6-dihydroquinolin-2(1H)-one + NAD(+) = 5,6-dihydroxy-3-methyl-2-oxo-1,2-dihydroquinoline + NADH + H(+)
- cis-dihydroethylcatechol dehydrogenase. cis-1,2-dihydro-3-ethylcatechol + NAD(+) = 3-ethylcatechol + NADH + H(+)
- cis-1,2-dihydroxy-4-methylcyclohexa-3,5-diene-1-carboxylate dehydrogenase. (1) (1R,6S)-1,6-dihydroxy-4-methylcyclohexa-2,4-diene-1-carboxylate + NADP(+) = 4-methylcatechol + CO2 + NADPH. (2) (1R,6S)-1,6-dihydroxy-4-methylcyclohexa-2,4-diene-1-carboxylate + NAD(+) = 4-methylcatechol + CO2 + NADH
- 1,2-dihydroxy-6-methylcyclohexa-3,5-dienecarboxylate dehydrogenase. 1,6-dihydroxy-2-methylcyclohexa-2,4-dienecarboxylate + NAD(+) = 3-methylcatechol + CO2 + NADH
- zeatin reductase. dihydrozeatin + NADP(+) = zeatin + NADPH + H(+)
- Delta(14)-sterol reductase. 4,4-dimethyl-5alpha-cholesta-8,24-dien-3beta-ol + NADP(+) = 4,4-dimethyl-5alpha-cholesta-8,14,24-trien-3beta-ol + NADPH + H(+)
- Delta(24(24(1)))-sterol reductase. ergosterol + NADP(+) = ergosta-5,7,22,24(28)-tetraen-3beta-ol + NADPH + H(+)
- Delta(24)-sterol reductase. lathosterol + NADP(+) = 5alpha-cholesta-7,24-dien-3beta-ol + NADPH + H(+)
- 1,2-dihydrovomilenine 19,20-reductase. 17-O-acetylnorajmaline + NADP(+) = (2R)-1,2-dihydrovomilenine + NADPH + 2 H(+)
- 2-alkenal reductase [NAD(P)(+)]. (1) an n-alkanal + NAD(+) = an alk-2-enal + NADH + H(+). (2) an n-alkanal + NADP(+) = an alk-2-enal + NADPH + H(+)
- 3,8-divinyl protochlorophyllide a 8-vinyl-reductase (NADPH). protochlorophyllide a + NADP(+) = 3,8-divinyl protochlorophyllide a + NADPH + H(+)
- precorrin-2 dehydrogenase. precorrin-2 + NAD(+) = sirohydrochlorin + NADH + 2 H(+)
- anthocyanidin reductase [(2R,3R)-flavan-3-ol-forming]. (1) a (2R,3R)-flavan-3-ol + 2 NAD(+) = an anthocyanidin with a 3-hydroxy group + 2 NADH + 2 H(+). (2) a (2R,3R)-flavan-3-ol + 2 NADP(+) = an anthocyanidin with a 3-hydroxy group + 2 NADPH + 2 H(+)
- arogenate dehydrogenase (NADP(+)). L-arogenate + NADP(+) = L-tyrosine + CO2 + NADPH
- arogenate dehydrogenase [NAD(P)(+)]. (1) L-arogenate + NADP(+) = L-tyrosine + CO2 + NADPH. (2) L-arogenate + NAD(+) = L-tyrosine + CO2 + NADH
- Transferred entry: 1.3.7.12 (red chlorophyll catabolite reductase)
- (+)-pulegone reductase. (1) (1R,4S)-menthone + NADP(+) = (R)-pulegone + NADPH + H(+). (2) (2R,5R)-isomenthone + NADP(+) = (R)-pulegone + NADPH + H(+)
- (-)-isopiperitenone reductase. (2R,5R)-isopulegone + NADP(+) = (6R)-isopiperitenone + NADPH + H(+)
- geranylgeranyl diphosphate reductase. phytyl diphosphate + 3 NADP(+) = geranylgeranyl diphosphate + 3 NADPH + 3 H(+)
- acrylyl-CoA reductase (NADPH). propanoyl-CoA + NADP(+) = acryloyl-CoA + NADPH + H(+)
- crotonyl-CoA carboxylase/reductase. (2S)-ethylmalonyl-CoA + NADP(+) = (2E)-butenoyl-CoA + CO2 + NADPH
- crotonyl-CoA reductase. butanoyl-CoA + NADP(+) = (2E)-butenoyl-CoA + NADPH + H(+)
- 3-(cis-5,6-dihydroxycyclohexa-1,3-dien-1-yl)propanoate dehydrogenase. (1) 3-(cis-5,6-dihydroxycyclohexa-1,3-dien-1-yl)propanoate + NAD(+) = 3-(2,3-dihydroxyphenyl)propanoate + NADH + H(+). (2) (2E)-3-(cis-5,6-dihydroxycyclohexa-1,3-dien-1-yl)prop-2-enoate + NAD(+) = (2E)-3-(2,3-dihydroxyphenyl)prop-2-enoate + NADH + H(+)
- tRNA-dihydrouridine(16/17) synthase [NAD(P)(+)]. (1) 5,6-dihydrouridine(16) in tRNA + NADP(+) = uridine(16) in tRNA + NADPH + H(+). (2) 5,6-dihydrouridine(16) in tRNA + NAD(+) = uridine(16) in tRNA + NADH + H(+). (3) 5,6-dihydrouridine(17) in tRNA + NADP(+) = uridine(17) in tRNA + NADPH + H(+). (4) 5,6-dihydrouridine(17) in tRNA + NAD(+) = uridine(17) in tRNA + NADH + H(+)
- tRNA-dihydrouridine(47) synthase [NAD(P)(+)]. (1) 5,6-dihydrouridine(47) in tRNA + NADP(+) = uridine(47) in tRNA + NADPH + H(+). (2) 5,6-dihydrouridine(47) in tRNA + NAD(+) = uridine(47) in tRNA + NADH + H(+)
- tRNA-dihydrouridine(20a/20b) synthase [NAD(P)(+)]. (1) 5,6-dihydrouridine(20a) in tRNA + NADP(+) = uridine(20a) in tRNA + NADPH + H(+). (2) 5,6-dihydrouridine(20a) in tRNA + NAD(+) = uridine(20a) in tRNA + NADH + H(+). (3) 5,6-dihydrouridine(20b) in tRNA + NAD(+) = uridine(20b) in tRNA + NADH + H(+). (4) 5,6-dihydrouridine(20b) in tRNA + NADP(+) = uridine(20b) in tRNA + NADPH + H(+)
- tRNA-dihydrouridine(20) synthase [NAD(P)(+)]. (1) 5,6-dihydrouridine(20) in tRNA + NADP(+) = uridine(20) in tRNA + NADPH + H(+). (2) 5,6-dihydrouridine(20) in tRNA + NAD(+) = uridine(20) in tRNA + NADH + H(+)
- artemisinic aldehyde Delta(11(13)) reductase. (11R)-dihydroartemisinic aldehyde + NADP(+) = (+)-artemisinic aldehyde + NADPH + H(+)
- very-long-chain enoyl-CoA reductase. a very-long-chain 2,3-saturated fatty acyl-CoA + NADP(+) = a very-long-chain (2E)-enoyl-CoA + NADPH + H(+)
- polyprenal reductase. a di-trans,poly-cis-dolichal + NADP(+) = a di-trans,poly-cis-polyprenal + NADPH + H(+)
- acryloyl-CoA reductase (NADH). propanoyl-CoA + NAD(+) = acryloyl-CoA + NADH + H(+)
- Botryococcus squalene synthase. presqualene diphosphate + NADPH + H(+) = squalene + diphosphate + NADP(+)
- botryococcene synthase. C30 botryococcene + diphosphate + NADP(+) = presqualene diphosphate + NADPH + H(+)
- UDP-N-acetylmuramate dehydrogenase. UDP-N-acetyl-alpha-D-muramate + NADP(+) = UDP-N-acetyl-3-O-(1-carboxyvinyl)-alpha-D-glucosamine + NADPH + H(+)
- Transferred entry: 1.3.1.122 ((S)-8-oxocitronellyl enol synthase)
- chanoclavine-I aldehyde reductase. dihydrochanoclavine-I aldehyde + NADP(+) = chanoclavine-I aldehyde + NADPH + H(+)
- 2,3-bis-O-geranylgeranyl-sn-glycerol 1-phosphate reductase [NAD(P)H]. (1) 2,3-bis-O-(phytanyl)-sn-glycerol 1-phosphate + 8 NADP(+) = 2,3-bis-O-(geranylgeranyl)-sn-glycerol 1-phosphate + 8 NADPH + 8 H(+). (2) 2,3-bis-O-(phytanyl)-sn-glycerol 1-phosphate + 8 NAD(+) = 2,3-bis-O-(geranylgeranyl)-sn-glycerol 1-phosphate + 8 NADH + 8 H(+)
- 2-alkenal reductase (NADP(+)). an n-alkanal + NADP(+) = an alk-2-enal + NADPH + H(+)
- 2-haloacrylate reductase. (S)-2-chloropropanoate + NADP(+) = 2-chloroacrylate + NADPH + H(+)
- enoyl-[acyl-carrier-protein] reductase. a 2,3-saturated acyl-[ACP] + NADP(+) = a (2E)-enoyl-[ACP] + NADPH + H(+)
- 2-methylene-furan-3-one reductase. 4-hydroxy-2,5-dimethyl-furan-3(2H)-one + NADP(+) = 4-hydroxy-5-methyl-2-methylenefuran-3(2H)-one + NADPH + H(+)
- cobalt-precorrin-6A reductase. Co-precorrin-6B + NAD(+) = Co-precorrin-6A + NADH + H(+)
- sanguinarine reductase. (1) dihydrosanguinarine + NADP(+) = sanguinarine + NADPH. (2) dihydrosanguinarine + NAD(+) = sanguinarine + NADH. (3) dihydrochelirubine + NAD(+) = chelirubine + NADH. (4) dihydrochelirubine + NADP(+) = chelirubine + NADPH
- caffeoyl-CoA reductase. hydrocaffeoyl-CoA + 2 reduced [2Fe-2S]-[ferredoxin] + 2 NAD(+) = (E)-caffeoyl-CoA + 2 oxidized [2Fe-2S]-[ferredoxin] + 2 NADH
- butanoyl-CoA dehydrogenase complex (NAD(+), ferredoxin). butanoyl-CoA + 2 reduced [2Fe-2S]-[ferredoxin] + 2 NAD(+) = (2E)-butenoyl-CoA + 2 oxidized [2Fe-2S]-[ferredoxin] + 2 NADH
- Transferred entry: 1.1.1.436 (lactate dehydrogenase (NAD(+),ferredoxin))
- geranylgeranyl-bacteriochlorophyllide a reductase. bacteriochlorophyll a + 3 NADP(+) = geranylgeranyl-bacteriochlorophyllide a + 3 NADPH + 3 H(+)
- anthocyanidin reductase [(2S)-flavan-3-ol-forming]. (1) a (2S,3R)-flavan-3-ol + 2 NADP(+) = an anthocyanidin with a 3-hydroxy group + 2 NADPH + 2 H(+). (2) a (2S,3S)-flavan-3-ol + 2 NADP(+) = an anthocyanidin with a 3-hydroxy group + 2 NADPH + 2 H(+)
- (4-alkanoyl-5-oxo-2,5-dihydrofuran-3-yl)methyl phosphate reductase. a [(3S,4R)-4-alkanoyl-5-oxooxolan-3-yl]methyl phosphate + NADP(+) = a (4-alkanoyl-5-oxo-2,5-dihydrofuran-3-yl)methyl phosphate + NADPH + H(+)
- 3-dehydro-bile acid Delta(4,6)-reductase. (1) 3-oxocholan-24-oyl-CoA + NAD(+) = 3-oxochol-4-en-24-oyl-CoA + NADH + H(+). (2) 3-oxochol-4-en-24-oyl-CoA + NAD(+) = 3-oxochol-4,6-dien-24-oyl-CoA + NADH + H(+). (3) 12alpha-hydroxy-3-oxocholan-24-oyl-CoA + NAD(+) = 12alpha-hydroxy-3-oxochol-4-en-24-oyl-CoA + NADH + H(+). (4) 12alpha-hydroxy-3-oxochol-4-en-24-oyl-CoA + NAD(+) = 12alpha-hydroxy-3-oxochola-4,6-dien-24-oyl-CoA + NADH + H(+)
- 3-oxocholoyl-CoA 4-desaturase. (1) 7alpha,12alpha-dihydroxy-3-oxochol-24-oyl-CoA + NAD(+) = 7alpha,12alpha-dihydroxy-3-oxochol-4-en-24-oyl-CoA + NADH + H(+). (2) 7alpha-hydroxy-3-oxochol-24-oyl-CoA + NAD(+) = 7alpha-hydroxy-3-oxochol-4-en-24-oyl-CoA + NADH + H(+)
- 7beta-hydroxy-3-oxochol-24-oyl-CoA 4-desaturase. 7beta-hydroxy-3-oxochol-24-oyl-CoA + NAD(+) = 7beta-hydroxy-3-oxochol-4-en-24-oyl-CoA + NADH + H(+)
- hydroxycinnamoyl-CoA reductase. (1) dihydro-4-coumaroyl-CoA + NADP(+) = (E)-4-coumaroyl-CoA + NADPH + H(+). (2) dihydroferuloyl-CoA + NADP(+) = (E)-feruloyl-CoA + NADPH + H(+)
- meromycolic acid enoyl-[acyl-carrier-protein] reductase. a 2,3-saturated meromycolyl-[ACP] + NAD(+) = a trans-Delta(2)-meromycolyl-[ACP] + NADH + H(+)
- chlorobenzene dihydrodiol dehydrogenase. (1R,2R)-3-chlorocyclohexa-3,5-diene-1,2-diol + NAD(+) = 3-chlorocatechol + NADH + H(+)
- cyclohexane-1-carbonyl-CoA reductase (NADP(+)). cyclohexane-1-carbonyl-CoA + NADP(+) = cyclohex-1-ene-1-carbonyl-CoA + NADPH + H(+)
- 4-amino-4-deoxyprephenate dehydrogenase. 4-amino-4-deoxyprephenate + NAD(+) = 3-(4-aminophenyl)pyruvate + CO2 + NADH + H(+)
- (S)-8-oxocitronellyl enol synthase. (1) (S)-8-oxocitronellyl enol + NADP(+) = (6E)-8-oxogeranial + NADPH + H(+). (2) (S)-8-oxocitronellyl enol + NAD(+) = (6E)-8-oxogeranial + NADH + H(+)
- 7-epi-iridoid synthase. (R)-8-oxocitronellyl enol + NADP(+) = (6E)-8-oxogeranial + NADPH + H(+)
- 2,4-dienoyl-CoA reductase [(3E)-enoyl-CoA-producing]. (1) a (2E,4E)-dienoyl-CoA + NADPH + H(+) = a 4,5-saturated-(3E)-enoyl-CoA + NADP(+). (2) a (2E,4Z)-dienoyl-CoA + NADPH + H(+) = a 4,5-saturated-(3E)-enoyl-CoA + NADP(+)
- acrylate reductase. acrylate + NADH + H(+) = propanoate + NAD(+)
- 2-epi-5-epi-valiolone dehydrogenase. 2-epi-5-epi-valiolone + NAD(+) = demethylgadusol + NADH + 2 H(+)
- Transferred entry: 1.3.1.73 (1,2-dihydrovomilenine 19,20-reductase)
- precondylocarpine acetate reductase. dihydroprecondylocarpine acetate + NADP(+) = precondylocarpine acetate + NADPH + H(+)
- (2E)-2-enoyl-CoA carboxylase/reductase. a 2-carboxyacyl-CoA + NADP(+) = a (2E)-2-enoyl-CoA + CO2 + NADPH + H(+)
- Transferred entry: 1.3.1.87 (3-(cis-5,6-dihydroxycyclohexa-1,3-dien-1-yl)propanoate dehydrogenase)
- Transferred entry: 1.14.19.52 (camalexin synthase)
- curcumin reductase. tetrahydrocurcumin + 2 NADP(+) = curcumin + 2 NADPH + 2 H(+)

These make up enzyme class EC 1.3.1.-: Oxidoreductases > Acting on the CH-CH group of donors > With NAD(+) or NADP(+) as acceptor.
